Lc3Cer (cpd21529) in ModelSEED biochemistry

KEGG G00036

Formed in:
- UDP-N-acetylglucosamine + LacCer <=> UDP + Lc3Cer (rxn39566)
Consumed in:
- UDP-galactose + Lc3Cer <=> UDP + Lc4Cer (rxn39570)